Curated chemical-gene interactions, Comparative Toxicogenomics Database
Organism: organism not stated

Interactions in context:
- the compound binds to and results in increased activity of DRD2 protein (PMID 1681090, 8098931)

Compound: dironyl (MeSH C006208)
